Reaction: CMP (MNXM1103302) + Pe hs 16 0 20 4 (MNXM148409) = CDP-ethanolamine (MNXM1103456) + Dag hs 16 0 20 4 (MNXM146134)
Not balanced or not checked.

The same reaction in each source database:
- BiGG: CMP C9H12N3O8P + H+ + Pe hs 16 0 20 4[c] = CDPethanolamine C11H19N4O11P2 + Dag hs 16 0 20 4[c]

Names: CEPTE 16 0 20 4

Source identifiers: BiGG CEPTE_16_0_20_4
MetaNetX MNXR96616
